Elsulfavirine (INN)
KEGG drug D13018

Properties:
* Formula: C24H17BrCl2FN3O5S
* Exact mass: 626.9433
* Mol weight: 629.28

Efficacy:
* Antiviral, Reverse transcriptase inhibitor

Targets:
* HIV-1 reverse transcriptase

Pathways of the targets:
* Viral genome structure (ko03230)
* Viral replication (ko03240)
* Viral life cycle - HIV-1 (ko03250)
* Virion - Human immunodeficiency virus (ko03260)

Class:
* Antiviral
* DG01889  Non-nucleoside reverse transcriptase inhibitor (NNRTI)
* DG03107  Anti-HIV agent
* DG01656  HIV reverse transcriptase inhibitor

Classification:
* Anatomical Therapeutic Chemical (ATC) classification > J ANTIINFECTIVES FOR SYSTEMIC USE > J05 ANTIVIRALS FOR SYSTEMIC USE > J05A DIRECT ACTING ANTIVIRALS > J05AG Non-nucleoside reverse transcriptase inhibitors > J05AG07 Elsulfavirine
* Drug groups > Antiviral > DG01889  Non-nucleoside reverse transcriptase inhibitor (NNRTI)
* Drug groups > Antiviral > DG03107  Anti-HIV agent > DG01656  HIV reverse transcriptase inhibitor
* Antimicrobials > Antivirals > Genome replication inhibitor > HIV reverse transcriptase inhibitor

Comment:
* ATC code: J05AG07

Cross-references:
* CAS: 868046-19-9
* PubChem: 505028115
